L-asparagine biosynthesis (Dmel)
GO-CAM causal activity model. Organism: Drosophila melanogaster.
Gene products: Aralar, AsnS, Got2

Activities:
1. L-aspartate:2-oxoglutarate transaminase activity, enabled by Got2 [PMID 3106567]
   L-glutamate(1-) + oxaloacetate(2-) => L-aspartate(1-) + 2-oxoglutarate(2-) [PMID 3106567]
   occurs in: mitochondrion [PMID 3106567]
   part of: L-aspartate biosynthetic process [GO_REF:0000024]
2. aspartate:glutamate, proton antiporter activity, enabled by Aralar [PMID 33497735]
   L-aspartate(1-) => L-aspartate(1-) [PMID 33497735]
   occurs in: mitochondrial inner membrane [PMID 33497735]
   part of: L-aspartate transmembrane transport [PMID 33497735]
3. asparagine synthase (glutamine-hydrolyzing) activity, enabled by AsnS [GO_REF:0000024]
   L-aspartate(1-) + L-glutamine zwitterion => L-asparagine zwitterion + L-glutamate(1-) [GO_REF:0000024]
   occurs in: cytosol
   part of: L-asparagine biosynthetic process [PMID 39587832]